Pathway figure: Activation of coronavirus spike proteins by host cell proteases occurs at different stages in the viral life cycle
Paper: Priming Time: How Cellular Proteases Arm Coronavirus Spike Proteins. Markus Hoffmann, et al. Activation of Viruses by Host Proteases. 2018 Feb 16 :71-98. PMC7122371, Fig. 4.4
Text mining of the figure suggests these Homo sapiens genes: FURIN, TG

Caption: Activation of coronavirus spike proteins by host cell proteases occurs at different stages in the viral life cycle. Binding of the viral spike (S) protein to a cellular receptor can induce endocytosis of virions. In the endosome, the pH-dependent cysteine protease cathepsin L (CatL) can activate the S protein for fusion within the endosomal membrane. Alternatively, receptor binding may expose a protease cleavage site and may thus promote S protein activation at the plasma membrane by type II transmembrane serine proteases (TTSPs) or furin. Membrane fusion allows the release of the viral genome into the cytoplasm, the site of viral genome replication and protein translation. The S protein is synthesized in the constitutive secretory pathway, where some S proteins can be cleaved by furin or other pro-protein convertases during passage through the trans-Golgi network (TGN). Finally, nascent virions are assembled at the endoplasmic reticulum/Golgi intermediate compartment and are released from infected cells through exocytosis
